MNXR197164: reaction in the MetaNetX namespace

Reaction: (R)-[(2S,5R)-5-Ethenyl-1-azabicyclo[2.2.2]octan-2-yl]-quinolin-4-ylmethanol + cinchonine + 2 NADP(+) = 3 H(+) + 2 Cinchoninone + 2 NADPH
Mass and charge balanced.
EC numbers: 1.1.1

The same reaction in each source database:
- MetaCyc RXN-9211: cinchonidine + cinchonine + 2 NADP+ <=> 2 cinchoninone + 2 NADPH + 4 H+
